methyl 2-(3-ethyl-9-fluoro-7a-hydroxy-8-methoxy-1,2,3,4,6,7,7a,12,12a,12b-decahydroindolo(2,3-a)quinolizin-2-yl)-3-methoxyacrylate
organism not stated, Comparative Toxicogenomics Database, MeSH C587452

Methyl 2-(3-ethyl-9-fluoro-7a-hydroxy-8-methoxy-1,2,3,4,6,7,7a,12,12a,12b-decahydroindolo(2,3-a)quinolizin-2-yl)-3-methoxyacrylate results in increased activity of protein:
- OPRD1, OPRM1 (PMID 24345467)

Interactions in context:
- methyl 2-(3-ethyl-9-fluoro-7a-hydroxy-8-methoxy-1,2,3,4,6,7,7a,12,12a,12b-decahydroindolo(2,3-a)quinolizin-2-yl)-3-methoxyacrylate inhibits the reaction [Enkephalin, D-Penicillamine (2,5)- binds to OPRD1 protein] (PMID 24345467)
- methyl 2-(3-ethyl-9-fluoro-7a-hydroxy-8-methoxy-1,2,3,4,6,7,7a,12,12a,12b-decahydroindolo(2,3-a)quinolizin-2-yl)-3-methoxyacrylate inhibits the reaction [Enkephalin, Ala(2)-MePhe(4)-Gly(5)- binds to OPRM1 protein] (PMID 24345467)
